Curated chemical-gene interactions, Comparative Toxicogenomics Database
Organism: Homo sapiens

The compound results in increased expression of mRNA:
- ATF3, CXCL8 (PMID 27965148)
- TFF1 (PMID 19338011)

The compound results in increased activity of protein:
- ESR1 (PMID 22197706)

The compound results in decreased activity of protein:
- HSD3B1 (PMID 39159849)

Interactions in context:
- the compound inhibits the reaction [Estradiol binds to ESR1 protein] (PMID 19338011)
- the compound inhibits the reaction [Estradiol binds to ESR2 protein] (PMID 19338011)

Compound: benzyl salicylate (MeSH C039672)
